# competence protein ComGE
KEGG ortholog K02247
Symbol: comGE

Genes in model organisms
* Bacillus subtilis subsp. subtilis 168: comGE
